FFAR1 (Homo sapiens): relations recorded in Comparative Toxicogenomics Database

FFAR1 is affected by N(alpha)-methyl-L-tryptophan [PMID 31054353]; Resveratrol [PMID 23557933]; benzo[a]pyrene [PMID 27901495, 30157460]; cadmium atom [PMID 35301059]; valproic acid [PMID 29154799].